Regulator: PIP2
Species: Saccharomyces cerevisiae S288C
Database: Saccharomyces Genome Database
Regulator gene: YOR363C, oleate-activated transcription factor PIP2

Targets (46):
- YAR068W, uncharacterized protein: microarray RNA expression level
- HHF1 (YBR009C), histone H4: microarray RNA expression level
- YSY6 (YBR162W-A), Ysy6p: microarray RNA expression level
- FYV5 (YCL058C), Fyv5p: microarray RNA expression level
- CTO1 (YCR015C), Cto1p: microarray RNA expression level
- HSP30 (YCR021C), Hsp30p: microarray RNA expression level
- RPS29B (YDL061C), 40S ribosomal protein uS14 RPS29B: microarray RNA expression level
- RPL41B (YDL133C-A), 60S ribosomal protein eL41 RPL41B: microarray RNA expression level
- RPL35B (YDL136W), 60S ribosomal protein uL29 RPL35B: microarray RNA expression level
- NHP2 (YDL208W), snoRNA-binding protein NHP2: microarray RNA expression level
- PAA1 (YDR071C), polyamine acetyltransferase: microarray RNA expression level
- RPL27B (YDR471W), 60S ribosomal protein eL27 RPL27B: microarray RNA expression level
- SBH2 (YER019C-A), Arf family guanine nucleotide exchange factor SBH2: microarray RNA expression level
- RPL29 (YFR032C-A), 60S ribosomal protein eL29 RPL29: microarray RNA expression level
- RPS26A (YGL189C), 40S ribosomal protein eS26 RPS26A: microarray RNA expression level
- TPO2 (YGR138C), spermine transporter: microarray RNA expression level
- AIM17 (YHL021C), Aim17p: microarray RNA expression level
- YHL049C, uncharacterized protein: microarray RNA expression level
- NOP10 (YHR072W-A), snoRNP complex protein NOP10: microarray RNA expression level
- SPL2 (YHR136C), Spl2p: microarray RNA expression level
- YHR214W, uncharacterized protein: microarray RNA expression level
- TAO3 (YIL129C), Tao3p: microarray RNA expression level
- RPS21B (YJL136C), 40S ribosomal protein eS21 RPS21B: microarray RNA expression level
- GLG2 (YJL137C), glycogenin glucosyltransferase GLG2: microarray RNA expression level
- BUD19 (YJL188C), Dubious open reading frame; unlikely to encode a functional protein, based on available experimental and comparative sequence data; not conserved in closely related Saccharomyces species; 88% of ORF overlaps the verified gene RPL39; diploid mutant displays a weak budding pattern phenotype in a systematic assay: microarray RNA expression level
- RPL43B (YJR094W-A), 60S ribosomal protein eL43 RPL43B: microarray RNA expression level
- TIM8 (YJR135W-A), protein transporter TIM8: microarray RNA expression level
- YKL177W: microarray RNA expression level
- STE3 (YKL178C), Ste3p: microarray RNA expression level
- TRX1 (YLR043C), thioredoxin TRX1: microarray RNA expression level
- RPL37A (YLR185W), 60S ribosomal protein eL37 RPL37A: microarray RNA expression level
- FRE1 (YLR214W), ferric/cupric-chelate reductase: microarray RNA expression level
- MET17 (YLR303W), bifunctional cysteine synthase/O-acetylhomoserine aminocarboxypropyltransferase MET17: microarray RNA expression level
- YLR463C: microarray RNA expression level
- BSC3 (YLR465C), Dubious open reading frame; unlikely to encode a functional protein, based on available experimental and comparative sequence data; not conserved in closely related Saccharomyces species; 100% of YLR465C overlaps the uncharacterized ORF YLR464W and 86% of YLR465C overlaps the verified gene YRF1-4: microarray RNA expression level
- ATP18 (YML081C-A), F1F0 ATP synthase subunit i: microarray RNA expression level
- TSL1 (YML100W), trehalose 6-phosphate synthase/phosphatase complex subunit: microarray RNA expression level
- TOM7 (YNL070W), Tom7p: microarray RNA expression level
- ATP19 (YOL077W-A), F1F0 ATP synthase subunit k: microarray RNA expression level
- PHM7 (YOL084W), Phm7p: microarray RNA expression level
- RPS30B (YOR182C), 40S ribosomal protein eS30 RPS30B: microarray RNA expression level
- RPL33B (YOR234C), 60S ribosomal protein eL33 RPL33B: microarray RNA expression level
- RPL33A (YPL143W), 60S ribosomal protein eL33 RPL33A: microarray RNA expression level
- ATP15 (YPL271W), F1F0 ATP synthase subunit epsilon: microarray RNA expression level
- RPL43A (YPR043W), 60S ribosomal protein eL43 RPL43A: microarray RNA expression level
- OPI11 (YPR044C), Dubious open reading frame; unlikely to encode a functional protein, based on available experimental and comparative sequence data; largely overlaps verified gene RPL43A/YPR043W; deletion confers sensitivity to GSAO: microarray RNA expression level
